Curated chemical-gene interactions, Comparative Toxicogenomics Database
Organism: Homo sapiens

The compound results in decreased activity of protein:
- ABCB4 (PMID 28437613)

The compound results in decreased secretion of protein:
- NPY (PMID 15003356)

Effects on cell and tissue processes:
- the compound results in decreased regulation of blood pressure, in Blood Vessels (PMID 6125096)

Compound: Guanethidine (MeSH D006145)
